Enzyme: quercetin-3-sulfate 4'-sulfotransferase
EC 2.8.2.27
Class: Transferases > Transferring sulfur-containing groups > Sulfotransferases
Systematic name: 3'-phosphoadenylyl-sulfate:quercetin-3-sulfate 4'-sulfonotransferase
Also called: flavonol 4'-sulfotransferase; PAPS:flavonol 3-sulfate 4'-sulfotransferase; 3'-phosphoadenylyl-sulfate:quercetin-3-sulfate 4'-sulfotransferase

Reaction:
- 3'-phosphoadenylyl sulfate + quercetin 3-sulfate = adenosine 3',5'-bisphosphate + quercetin 3,4'-bissulfate

Reactions in KEGG:
- 3'-Phosphoadenylyl sulfate + Quercetin 3-sulfate <=> Adenosine 3',5'-bisphosphate + Quercetin 3,4'-bissulfate (R02633)

Substrates:
- 3'-phosphoadenylyl sulfate; quercetin 3-sulfate

Products:
- adenosine 3',5'-bisphosphate; quercetin 3,4'-bissulfate

Pathways:
- Flavone and flavonol biosynthesis (map00944)

Orthologs:
- flavonol 4'-sulfotransferase (K13271)

History:
- EC 2.8.2.27 created 1992

References:
- Varin L and Ibrahim RK. Partial Purification and Characterization of Three Flavonol-Specific Sulfotransferases from Flaveria chloraefolia. Plant Physiol 90:977-81 (1989) PMID:16666908
